PLIN1 (perilipin 1)
Homo sapiens, OmniPath curated transcription factor targets

Targets, with the resources that list them (1):
- PRKAG2 (protein kinase AMP-activated non-catalytic subunit gamma 2): KEGG
